pathway: Glycosphingolipid biosynthesis - ganglio series

ModelSEED model template for microbial. Each reaction is followed by the functional roles that bring it into a model.

UDP-N-acetyl-D-galactosamine + LacCer <=> UDP + H+ + GA2 (rxn02494; conditional)
UDP-galactose + GA2 <=> UDP + H+ + CPD-19631 (rxn03461; conditional)
CMP-N-acetylneuraminate + LacCer <=> CMP + H+ + GM3 (rxn06393; conditional)
  requires: lactosylceramide alpha-2,3-sialyltransferase (EC 2.4.99.9)
CMP-N-acetylneuraminate + GM3 <=> CMP + H+ + GD3 (rxn06735; conditional)
UDP-N-acetyl-D-galactosamine + GD3 <=> UDP + H+ + GD2 (rxn03459; conditional)
UDP-galactose + GD2 <=> UDP + H+ + GD1b (rxn03460; conditional)
CMP-N-acetylneuraminate + GD1b <=> CMP + H+ + GT1b (rxn03466; conditional)
CMP-N-acetylneuraminate + GD1a <=> CMP + H+ + GT1a (rxn03184; conditional)
UDP-N-acetyl-D-galactosamine + GM3 <=> UDP + H+ + GM2 (rxn06736; conditional)
H2O + GM2 <=> N-Acetyl-D-chondrosamine + GM3 (rxn06737; conditional)
UDP-galactose + GM2 <=> UDP + H+ + GM1 (rxn06749; conditional)
CMP-N-acetylneuraminate + GM1 <=> CMP + H+ + GD1a (rxn06758; conditional)
H2O + GM1 <=> Galactose + GM2 (rxn11612; conditional)
  requires: beta-galactosidase (EC 3.2.1.23)
H2O + GM2 => N-Acetyl-beta-D-galactosamine + GM3 (rxn15478; conditional)
H2O + GM1 => beta D-Galactose + GM2 (rxn15483; conditional)
  requires: beta-galactosidase (EC 3.2.1.23)
H2O + GM1 => alpha-D-Galactose + GM2 (rxn15484; conditional)
  requires: beta-galactosidase (EC 3.2.1.23)